Curated chemical-gene interactions, Comparative Toxicogenomics Database
Organism: Rattus norvegicus

Interactions in context:
- the compound promotes the reaction [TRPM2 protein results in increased transport of Calcium] (PMID 21900507)
- Clotrimazole inhibits the reaction [the compound promotes the reaction [TRPM2 protein results in increased transport of Calcium]] (PMID 21900507)
- Flufenamic Acid inhibits the reaction [the compound promotes the reaction [TRPM2 protein results in increased transport of Calcium]] (PMID 21900507)

Compound: Adenosine Diphosphate Ribose (MeSH D000246)
